Folylpolyglutamate synthase (Fpgs, UniProt M0R401)

Organism: not recorded

Reactions catalysed
Tetrahydrofolic acid + L-Glutamic acid + Adenosine triphosphate => Tetrahydrofolyl-[Glu](2) + Adenosine diphosphate + Phosphate
Tetrahydrofolyl-[Glu](2) + Adenosine triphosphate + L-Glutamic acid => Tetrahydrofolyl-[Glu](n) + Adenosine diphosphate + Phosphate